nr1d2a (ZFIN:ZDB-GENE-040504-1)
Organism: Danio rerio
Type: Gene Ontology causal activity model

Annotated activities:
- nr1d2a acts causally upstream of or within circadian regulation of gene expression [direct assay: PMID 24423866]
- nr1d2a acts causally upstream of or within regulation of DNA-templated transcription [direct assay: PMID 24423866]